Human-GEM: Urea cycle
Organism: Homo sapiens
1 reaction.

1. 4-aminobutanal to 1-pyrroline conversion to 1-pyrroline (MAR02527)
   4-aminobutanal <-> 1-pyrroline + H2O  (cytosol)
   Evidence: PMID 10047787, 7040832